Organism: Homo sapiens
Source: DisGeNet, disease

Members (12):
ATF7IP, CCN2, CRLF2, DUX4, ETV6, GATA3, IKZF1, MGA, PAX5, RUNX1, STAT3, TCF3

Category: Precursor B-Cell Lymphoblastic Leukemia-Lymphoma